Left side:
- (6Z,9Z,12Z,15Z,18Z,21Z)-tetracosahexaenoyl-CoA [(6Z,9Z,12Z,15Z,18Z,21Z)-tetracosahexaenoyl-CoA(4−)]: CHEBI:74086; formula C45H66N7O17P3S, charge -4; SMILES CC/C=C\C/C=C\C/C=C\C/C=C\C/C=C\C/C=C\CCCCC(=O)SCCNC(=O)CCNC(=O)[C@H](O)C(C)(C)COP(=O)([O-])OP(=O)([O-])OC[C@H]1O[C@@H](n2cnc3c(N)ncnc32)[C@H](O)[C@@H]1OP(=O)([O-])[O-]
- malonyl-CoA [malonyl-CoA(5−)]: CHEBI:57384; formula C24H33N7O19P3S, charge -5; SMILES CC(C)(COP(=O)([O-])OP(=O)([O-])OC[C@H]1O[C@@H](n2cnc3c(N)ncnc32)[C@H](O)[C@@H]1OP(=O)([O-])[O-])[C@@H](O)C(=O)NCCC(=O)NCCSC(=O)CC(=O)[O-]
- H(+) [hydron]: CHEBI:15378; formula H, charge 1; SMILES [H+]
Right side:
- 3-oxo-(8Z,11Z,14Z,17Z,20Z,23Z)-hexacosahexaenoyl-CoA [(8Z,11Z,14Z,17Z,20Z,23Z)-3-oxohexacosahexaenoyl-CoA(4−)]: CHEBI:74305; formula C47H68N7O18P3S, charge -4; SMILES CC/C=C\C/C=C\C/C=C\C/C=C\C/C=C\C/C=C\CCCCC(=O)CC(=O)SCCNC(=O)CCNC(=O)[C@H](O)C(C)(C)COP(=O)([O-])OP(=O)([O-])OC[C@H]1O[C@@H](n2cnc3c(N)ncnc32)[C@H](O)[C@@H]1OP(=O)([O-])[O-]
- CO2 [carbon dioxide]: CHEBI:16526; formula CO2, charge 0; SMILES O=C=O
- CoA [coenzyme A(4−)]: CHEBI:57287; formula C21H32N7O16P3S, charge -4; SMILES CC(C)(COP(=O)([O-])OP(=O)([O-])OC[C@H]1O[C@@H](n2cnc3c(N)ncnc32)[C@H](O)[C@@H]1OP(=O)([O-])[O-])[C@@H](O)C(=O)NCCC(=O)NCCS
Reaction SMILES (left to right): CC/C=C\C/C=C\C/C=C\C/C=C\C/C=C\C/C=C\CCCCC(=O)SCCNC(=O)CCNC(=O)[C@H](O)C(C)(C)COP(=O)([O-])OP(=O)([O-])OC[C@H]1O[C@@H](N2C=NC3=C2N=CN=C3N)[C@H](O)[C@@H]1OP(=O)([O-])[O-].CC(C)(COP(=O)([O-])OP(=O)([O-])OC[C@H]1O[C@@H](N2C=NC3=C2N=CN=C3N)[C@H](O)[C@@H]1OP(=O)([O-])[O-])[C@@H](O)C(=O)NCCC(=O)NCCSC(=O)CC(=O)[O-].[H+]>>CC/C=C\C/C=C\C/C=C\C/C=C\C/C=C\C/C=C\CCCCC(=O)CC(=O)SCCNC(=O)CCNC(=O)[C@H](O)C(C)(C)COP(=O)([O-])OP(=O)([O-])OC[C@H]1O[C@@H](N2C=NC3=C2N=CN=C3N)[C@H](O)[C@@H]1OP(=O)([O-])[O-].O=C=O.CC(C)(COP(=O)([O-])OP(=O)([O-])OC[C@H]1O[C@@H](N2C=NC3=C2N=CN=C3N)[C@H](O)[C@@H]1OP(=O)([O-])[O-])[C@@H](O)C(=O)NCCC(=O)NCCS
Status: approved, chemically balanced.

Enzymes curated in Swiss-Prot (4 proteins, 4 organisms):
- Homo sapiens (Human): ELOVL4, Very long chain fatty acid elongase 4 (Q9GZR5; physiological direction left-to-right; by similarity)
- Macaca fascicularis (Crab-eating macaque) (Cynomolgus monkey): ELOVL4, Very long chain fatty acid elongase 4 (Q95K73; physiological direction left-to-right; by similarity)
- Macaca mulatta (Rhesus macaque): ELOVL4, Very long chain fatty acid elongase 4 (Q3S8M4; physiological direction left-to-right; by similarity)
- Mus musculus (Mouse): Elovl4, Very long chain fatty acid elongase 4 (Q9EQC4; physiological direction left-to-right; curator inference; PMID:22158834)

Literature: PMID:22158834

These participants make up RHEA:36947: (6Z,9Z,12Z,15Z,18Z,21Z)-tetracosahexaenoyl-CoA + malonyl-CoA + H(+) = 3-oxo-(8Z,11Z,14Z,17Z,20Z,23Z)-hexacosahexaenoyl-CoA + CO2 + CoA
Gene Ontology function: GO:0009922 fatty acid elongase activity
Specific form of: a very-long-chain acyl-CoA + malonyl-CoA + H(+) = a very-long-chain 3-oxoacyl-CoA + CO2 + CoA (RHEA:32727)
